F12
Organism: Mus musculus
Protein name: Coagulation factor XII

Receptors in cell-cell communication lists:
Cd93 (Complement component C1q receptor): listed by Baccin 2020, Cain 2020, LIANA mouse consensus, OmniPath ligrecextra, Skelly 2018; secreted ligand; curators' verdict: not expressed; PMID 8710908, 11204562, 16189514
Gp1ba (Platelet glycoprotein Ib alpha chain): listed by Baccin 2020, Cain 2020, OmniPath ligrecextra, Skelly 2018; secreted ligand; curators' verdict: not expressed; PMID 10801853, 25241761, 16189514, 19286885
Gp1bb (Platelet glycoprotein Ib beta chain): listed by LIANA mouse consensus
Gp5 (Platelet glycoprotein V): listed by LIANA mouse consensus
Gp9 (Platelet glycoprotein IX): listed by LIANA mouse consensus